Relations of Homo sapiens RASA4 in NCI Pathway Interaction Database, through Pathway Commons
Pathway Commons derived these pairs by rule from the database's reactions. Any PMIDs belong to those reactions, and may not test the pair.

RASA4 changes the state of HRAS [PMID 11448776, 16431904, 16815298, 21460216].